MNXR105278: Zinc (Zn+2) transport out via proton antiport (periplasm)

Reaction: PMF (MNXM01) [side 1] + Zn(2+) (MNXM729215) [side 2] = PMF (MNXM01) [side 2] + Zn(2+) (MNXM729215) [side 1]
Mass and charge balanced. Transport between compartments.
Compounds:
- PMF (MNXM01; mnx:PMF), H, charge 1, SMILES [H+]
- Zn(2+) (MNXM729215; chebi:29105), Zn, charge 2, SMILES [Zn+2]

The same reaction in each source database:
- BiGG ZN2t3pp (Zinc (Zn+2) transport out via proton antiport (periplasm)): H+ [cytosol] + Zinc [periplasm] = Zinc [cytosol] + H+ [periplasm]
- MetaCyc TRANS-RXN0-200 (Zn2+:proton antiport): H+ [outside] + Zn2+ [inside] => H+ [inside] + Zn2+ [outside]
- Rhea 28839: Zn(2+)(in) + H(+)(out) = Zn(2+)(out) + H(+)(in)
- ModelSEED rxn09389 (TRANS-RXN0-200.cp; Zn2+:proton antiport; zinc (Zn+2) transport out via proton antiport): Zn2+ [inside] + H+ [outside] = Zn2+ [outside] + H+ [inside]
- ModelSEED rxn13919 (TRANS-RXNBWI-115525.ce.maizeexp.ZN+2_ZN+2; TRANS-RXN0-200.cp; Zn2+:proton antiport; zinc (Zn+2) transport out via proton antiport): Zn2+ [inside] + H+ [outside] = Zn2+ [outside] + H+ [inside]
